LDB2 (LIM domain binding 2)
Signalling relations curated in SPIKE. Organism: Homo sapiens.

- Interacts with: RLIM [PMID 11882901]; LMO4 (Y2H) [PMID 15231748]